Curated chemical-gene interactions, Comparative Toxicogenomics Database
Organism: Gallus gallus

The compound affects the activity of protein:
- ACHE (PMID 36098822)

Effects on cell and tissue processes:
- the compound results in decreased developmental growth, in Embryo, Nonmammalian (PMID 36098822)
- the compound affects embryo development, in Embryo, Nonmammalian (PMID 36098822)
- the compound results in decreased head morphogenesis, in Embryo, Nonmammalian, Head (PMID 36098822)
- the compound results in decreased heart morphogenesis, in Embryo, Nonmammalian, Heart (PMID 36098822)

Compound: Atropine (MeSH D001285)
